Regulon: LexA regulon
Species: Synechococcus sp. WH 8102
Database: RegPrecise 3
Biological process: SOS response
Effector: DNA damage
Regulator family: LexA
Regulator locus tag: SYNW1582
Regulog: LexA - Cyanobacteria
Regulator type: Transcription factor
Regulation mode: repressor
Size: 3 genes in 2 operons
Method: comparative genomics reconstruction; positions are relative to the first gene's start codon

Regulated operons:
- umuD-umuC. Site: AATACATCAGTACT at -39 (score 4.6). Genes: umuD (SYNW1044): DNA polymerase V, subunit D; umuC (SYNW1043): DNA polymerase V, subunit C.
- recA. Site: CGTACGCCTGTACT at -78 (score 4.7). Genes: recA (SYNW2062): Recombinase A.
